Organism: Escherichia coli K-12 MG1655
Source: RegulonDB 14.5
Regulator type: small RNA
Targets: 27 genes (2 activated, 25 repressed, 0 both)
Sequences: binding site in capitals, flanks in lower case

Regulated transcription units and genes:
- galK: galK, galactokinase
    repressor, site tccattttcgCGAATCCGGAGTGTAAGAAATGAGTCTGAAAGAAAAAACACAATCTCTGTTTGCCAACGCATTTGGCTACCCTGCcactcacacc at 18.0 from the first gene; weak evidence (inferred from direct assay; inferred from expression pattern; inferred from mutant phenotype). PMID 11804583, 12101127, 26045496, 36936984
- gltA: gltA, citrate synthase
    repressor, site cgcccagagcTCTGTACCCaggttttccc at -126.0 from the first gene; weak evidence (inferred from expression pattern; inferred from mutant phenotype). PMID 21292161
- maeA: maeA, malate dehydrogenase (oxaloacetate-decarboxylating)
    repressor; weak evidence (inferred from expression pattern). PMID 21292161
- sthA: sthA, soluble pyridine nucleotide transhydrogenase
    repressor, site acattcctacGATTACGatgccatagt at 18.0 from the first gene; strong evidence (inferred from expression pattern; site mutation). PMID 21292161
- srlA: srlA, sorbitol-specific PTS enzyme IIC2 component
    repressor, site acaataaatcCTGAAGGAGAGAACaatgatagaa at -8.5 from the first gene; strong evidence (inferred from expression pattern; site mutation). PMID 21292161
- fucI: fucI, L-fucose isomerase
    repressor, site acgtgcttaaGCTTCTGAACCTAAGAGGATGCTATGGGAAACACATCAATACAAACGCAGAGTTACcgtgcggtag at -1344.5 from the first gene; weak evidence (inferred from expression pattern; inferred from mutant phenotype). PMID 21292161
- fucK: fucK, L-fuculokinase
    repressor; weak evidence (inferred from expression pattern). PMID 21292161
- xylF: xylF, xylose ABC transporter periplasmic binding protein
    repressor, site ccctacaccaTGAAAATAAAGAACATTCTACTCACCCTTTGCACCTCActcctgctta at 19.5 from the first gene; weak evidence (inferred from expression pattern; inferred from mutant phenotype). PMID 21292161
- nanC: nanC, N-acetylneuraminate outer membrane channel
    repressor, site ggctttgtatTGCTTTCTGTATCCTACaaatgagtga at -24.0 from the first gene; strong evidence (inferred from expression pattern; site mutation). PMID 21292161
- nanT: nanT, N-acetylneuraminate:H+ symporter
    repressor, site taaacgcatcTGTACCCTACaattttcata at -54.5 from the first gene; strong evidence (inferred from expression pattern; site mutation). PMID 21292161, 22388518
- lldP: lldP, lactate/glycolate:H+ symporter LldP
    repressor; weak evidence (inferred from expression pattern). PMID 21292161
- ebgC: ebgC, DUF386 domain-containing evolved β-D-galactosidase subunit β
    repressor; weak evidence (inferred from expression pattern). PMID 21292161
- yjiA: yjiA, P-loop guanosine triphosphatase YjiA
    repressor; weak evidence (inferred from expression pattern). PMID 21292161
- ytfJ: ytfJ, PF09695 family protein YtfJ
    repressor; weak evidence (inferred from expression pattern). PMID 21292161
- dppB: dppB, dipeptide ABC transporter membrane subunit DppB
    activator; weak evidence (inferred from expression pattern). PMID 21292161
- gss: gss, fused glutathionylspermidine amidase / glutathionylspermidine synthetase
    activator; weak evidence (inferred from expression pattern). PMID 21292161
- puuE: puuE, 4-aminobutyrate aminotransferase PuuE
    repressor, site gcgtttaattTCCGATTAACCGTGAAGAGTCAAAAGGTGTGAAacatgagcaa at -19.0 from the first gene; strong evidence (inferred from expression pattern; site mutation). PMID 22388518
- ascF: ascF, β-glucoside specific PTS enzyme IIBC component
    repressor, site caactacatcTACCCTActgataacag at -25.0 from the first gene; strong evidence (inferred from expression pattern; site mutation). PMID 22388518
- fucP: fucP, L-fucose:H+ symporter
    repressor, site gaaaacataaCCGATTACGTgcttaagctt at -34.5 from the first gene; strong evidence (inferred from expression pattern; site mutation). PMID 22388518
- glpF: glpF, glycerol facilitator
    repressor, site ctcttcaggaTCCGATTATGagtcaaacat at -2.5 from the first gene; weak evidence (inferred from expression pattern). PMID 22388518
- paaK: paaK, phenylacetate-CoA ligase
    repressor, site caacctgcgaGTACCCTAcaatgataac at -6.5 from the first gene; weak evidence (inferred from expression pattern). PMID 22388518
- atoD: atoD, acetyl-CoA:acetoacetyl-CoA transferase subunit α
    repressor, site tattgcctgaCTGTACCcacaacggtg at -33.0 from the first gene; weak evidence (inferred from expression pattern). PMID 22388518
- caiA: caiA, crotonobetainyl-CoA reductase
    repressor, site aatatcaagaGGTTGAAAGATGGAttttaattta at -2.5 from the first gene; weak evidence (inferred from expression pattern). PMID 22388518
- sdhC: sdhC, succinate:quinone oxidoreductase, membrane protein SdhC
    repressor, site cagaaagttaACCTCTGTGCCcgtagtcccc at -50.0 from the first gene; weak evidence (inferred from direct assay; inferred from expression pattern). PMID 22474262
- gdhA: gdhA, glutamate dehydrogenase
    repressor, site ttcgcgcaagCCGTTCGTGAAGTAatgaccacac at 85.5 from the first gene; strong evidence (site mutation). PMID 23980183
- sucC: sucC, succinyl-CoA synthetase subunit β
    repressor, site ataacgattaCTGAAGGATGGacagaacaca at -15.0 from the first gene; weak evidence (inferred from mutant phenotype). PMID 23980183
- araF: araF, arabinose ABC transporter periplasmic binding protein
    repressor, site attcgtttttGCCCTACacaaaacgac at -33.0 from the first gene; strong evidence (inferred from expression pattern; site mutation). PMID 27849174

Regulon: Spf regulon
Encoded by: spf
Also called: Spf; Spf RNA; IS197
